LNX1
Type: protein
Organism: Homo sapiens
Identifier: Q8TBB1
Protein name: E3 ubiquitin-protein ligase LNX

Targets:
1. LNX1 destabilizes ZBTB8A by polyubiquitination. PMID 19668196
2. LNX1 destabilizes ABCA1 by ubiquitination. PMID 22889411
3. LNX1 destabilizes BCR by ubiquitination. PMID 22889411
4. LNX1 destabilizes CLDN17 by ubiquitination. PMID 22889411
5. LNX1 destabilizes GRIN1 by ubiquitination. PMID 22889411
6. LNX1 destabilizes KCNA4 by ubiquitination. PMID 22889411
7. LNX1 down-regulates NUMB by ubiquitination. PMID 11782429
8. LNX1 destabilizes PBK by ubiquitination. PMID 22889411
9. LNX1 down-regulates the quantity of SUFU by ubiquitination at Lys470, Lys59. PMID 33608498